MNXR171162: reaction in the MetaNetX namespace

Reaction: rifamycin SV ortho-naphthoquinone carboxamide (MNXM746820) = rifamycin SV para-naphthoquinone carboxamide (MNXM746821)
Mass and charge balanced.
Compounds:
- rifamycin SV ortho-naphthoquinone carboxamide (MNXM746820; chebi:142727), C37H45NO13, charge -2, SMILES CO[C@@H](/C=C/O[C@@]1(C)OC2=C(C1=O)C1=C(C(=O)C(=O)C=C1[O-])C([O-])=C2C)[C@@H](C)[C@@H](OC(C)=O)[C@H](C)[C@H](O)[C@H](C)[C@@H](O)[C@@H](C)/C=C/C=C(/C)C(N)=O
- rifamycin SV para-naphthoquinone carboxamide (MNXM746821; chebi:142728), C37H45NO13, charge -2, SMILES CO[C@@H](/C=C/O[C@@]1(C)OC2=C(C1=O)C1=C(C(=O)C([O-])=CC1=O)C([O-])=C2C)[C@@H](C)[C@@H](OC(C)=O)[C@H](C)[C@H](O)[C@H](C)[C@@H](O)[C@@H](C)/C=C/C=C(/C)C(N)=O

The same reaction in each source database:
- Rhea 58652: rifamycin SV ortho-naphthoquinone carboxamide = rifamycin SV para-naphthoquinone carboxamide
